SynGO synapse annotation of Cadps
Organism: Rattus norvegicus
Type: Gene Ontology causal activity model
Rationale: Fig.5 Pre-embedding immunoelectron microscopy using an anti-CAPS-1 antibody. The antibody (polyclonal antibody directed against rat CAPS1 was generated with GST-rCAPS1 (218-390) fusion protein as the antigen and affinity purified). The specificity of the antibody was tested by Western Blot using CAPS-1 KO brain homogenate in a later study. Specificity of the antibody for immunolabelling was not tested. Fig.4 Rat cortex subcellular fractions were analyzed by Western blotting using specific anti-CAPS-1 antibodies. CAPS-1 is a soluble protein that localizes to a large soluble synaptic pool in LS2 (cytosolic synaptosomal fraction) and a small membrane bound pool associated with the vesicle fraction LP2 (crude synaptic vesicle fraction). Antibody information from the M&M: Recombinant GST-rCAPS1 (218-390) fusion protein was generated by using the expression plasmid pGEX-rCAPS1 (218-390), which encodes rat CAPS1 residues 218-390 in frame with GST (18). A polyclonal antibody directed against rat CAPS1 was generated with GST-rCAPS1 (218-390) fusion protein as the antigen. The antiserum was affinity-purified on GST-rCAPS1 (218-390) and immobilized on an Immobilon-P polyvinylidene fluoride membrane (Millipore) (19). The antibody was mono-specific for CAPS1 and cross-reacted with the murine orthologue, as demonstrated by Western blots with wild-type and CAPS1-deficient brain tissue from a deletion mutant mouse. 12/5/2017 Pim: - Cytosol localization is not directly derived from the immuno-EM data, but inferred from refereced biochemical enrichement data (PMID:14530279, see 'Additional literature' section).. Experimental description: -Figure legend Fig. 4: rat cortex subcellular fractions (C) -Figure Legend: FIG. 6. Localization of CAPS1 protein in rat brain sections at high resolution. -M6M: Ultrastructural Analysis-Adult male rats were perfused with saline, followed by 4% paraformaldehyde/0.1% glutaraldehyde in 0.1 M phosphate buffer.
Gene products: Cadps

Annotated activities:
1. activity of Cadps [cell fractionation, electron microscopy, immunodetection assay, qualitative western immunoblotting: PMID 14530279]
   occurs in: presynapse (part of glutamatergic synapse (part of cerebellum)) [PMID 14530279]
2. activity of Cadps [cell fractionation, electron microscopy, immunodetection assay, qualitative western immunoblotting: PMID 14530279]
   occurs in: presynapse (part of cerebral cortex) [PMID 14530279]